Gene cluster studied by experiment.
Organism: Bifidobacterium longum
Genome: NC_004307.2, 126816-130943
Loci: BLO107-cscB-cscA
Evidence: RNA-Seq
PMID: 16523284

Genes in order:

BL_RS00545, 1-1525 (-): CAZyme, GH32
BL_RS00550, 1536-2873 (-): transporter, TC 2.A.1.5.3
BL_RS00555, 3088-4128 (-): transcription factor, LacI,DBD-SUPERFAMILY + 0036955

Name of this entry: starch degradation locus of Bifidobacterium longum (PUL0031).